# hsa-miR-502-5p

Organism: Homo sapiens
Source: miRTarBase
Content: experimentally tested microRNA to target interactions; genes are those of the organism named

Repressed targets with strong evidence (6):
- CCND1 (cyclin D1): Luciferase reporter assay, Western blotting, Immunohistochemistry (IHC), qRT-PCR, In situ hybridization; PMID 31971654
- IFI27 (interferon alpha inducible protein 27): qRT-PCR, Luciferase reporter assay, Immunohistochemistry, Western blot; PMID 25103640
- IRF1 (interferon regulatory factor 1): Immunohistochemistry, Luciferase reporter assay, qRT-PCR, Western blot; PMID 27866197
- KMT5A (lysine methyltransferase 5A): Luciferase reporter assay; Other, Luciferase reporter assay; PMID 24146953, 19789321
- RAB1B (RAB1B, member RAS oncogene family): Luciferase reporter assay, qRT-PCR, Western blot (site CAUGUCAGGCAUUUUGCAAGGAA, CAUGUCAGGCAUUUUGCCCGGAA); PMID 22580605
- TRAF2 (TNF receptor associated factor 2): qRT-PCR, Luciferase reporter assay, Western blot (site CTCCTGCTGGCCAGAGCAAGGAA); Luciferase reporter assay (site CCAGAGCAAGGA); qRT-PCR, Luciferase reporter assay, Western blot; PMID 24677135, 26861148, 33869626

Weak evidence from HITS-CLIP, PMID 19536157 (9):
- BASP1 (brain abundant membrane attached signal protein 1)
- BCLAF3 (BCLAF1 and THRAP3 family member 3)
- BHLHA15 (basic helix-loop-helix family member a15)
- CMKLR1 (chemerin chemokine-like receptor 1)
- CTSB (cathepsin B)
- GMPR (guanosine monophosphate reductase)
- HOXC8 (homeobox C8)
- TNRC6C (trinucleotide repeat containing adaptor 6C)
- TRIM67 (tripartite motif containing 67)

Weak evidence from HITS-CLIP, PMID 23313552 (2):
- ZNF107 (zinc finger protein 107)
- NFYA (nuclear transcription factor Y subunit alpha)

Weak evidence from HITS-CLIP, PMID 23824327 (35):
- ABI2 (abl interactor 2)
- APOB (apolipoprotein B)
- ATXN7 (ataxin 7)
- B3GALT5 (beta-1,3-galactosyltransferase 5)
- CATSPER4 (cation channel sperm associated 4)
- DAZAP2 (DAZ associated protein 2)
- DIAPH1 (diaphanous related formin 1)
- EFTUD2 (elongation factor Tu GTP binding domain containing 2)
- FGF10 (fibroblast growth factor 10)
- FSIP2 (fibrous sheath interacting protein 2)
- GDE1 (glycerophosphodiester phosphodiesterase 1)
- GJB1 (gap junction protein beta 1)
- HAS2 (hyaluronan synthase 2)
- IGF1R (insulin like growth factor 1 receptor)
- KLHL40 (kelch like family member 40)
- MACROD2 (mono-ADP ribosylhydrolase 2)
- MANEAL (mannosidase endo-alpha like)
- MON1B (MON1 vesicular trafficking associated B)
- MPV17L (MPV17 mitochondrial inner membrane protein like)
- OAS3 (2'-5'-oligoadenylate synthetase 3)
- ODF4 (outer dense fiber of sperm tails 4)
- PDRG1 (p53 and DNA damage regulated 1)
- POU2F1 (POU class 2 homeobox 1)
- PRPSAP1 (phosphoribosyl pyrophosphate synthetase associated protein 1)
- RAB3C (RAB3C, member RAS oncogene family)
- RNF122 (ring finger protein 122)
- RTN2 (reticulon 2)
- SHISA6 (shisa family member 6)
- SIAH3 (siah E3 ubiquitin protein ligase family member 3)
- SSPN (sarcospan)
- TMEM245 (transmembrane protein 245)
- TOMM20 (translocase of outer mitochondrial membrane 20)
- TRIM38 (tripartite motif containing 38)
- UTP6 (UTP6 small subunit processome component)
- ZNF85 (zinc finger protein 85)

Weak evidence from PAR-CLIP, PMID 20371350 (6):
- ETV3 (ETS variant transcription factor 3)
- NACC2 (NACC family member 2)
- RPL36A-HNRNPH2 (RPL36A-HNRNPH2 readthrough)
- RPLP0 (ribosomal protein lateral stalk subunit P0)
- SRP9 (signal recognition particle 9)
- SSBP4 (single stranded DNA binding protein 4)

Weak evidence from PAR-CLIP, PMID 21572407 (3):
FYCO1, SZRD1, TPRG1L

Weak evidence from PAR-CLIP, PMID 22012620 (3):
- CALM1 (calmodulin 1)
- KMT5B (lysine methyltransferase 5B)
- SMG1 (SMG1 nonsense mediated mRNA decay associated PI3K related kinase)

Weak evidence from PAR-CLIP, PMID 22291592 (2):
- PRR5L (proline rich 5 like)
- SHISAL1 (shisa like 1)

Weak evidence from PAR-CLIP, PMID 23446348 (3):
POLR3G, H1-0, POFUT1

Weak evidence from PAR-CLIP, PMID 23592263 (1):
TPP1

Weak evidence from PAR-CLIP, PMID 23708386 (1):
CERS4

Weak evidence from PAR-CLIP, PMID 24398324 (1):
- PLAGL2 (PLAG1 like zinc finger 2)

Weak evidence from PAR-CLIP, PMID 26701625 (2):
RGP1, BCL2L1

Weak evidence from PAR-CLIP, PMID 27292025 (1):
- HLA-DRB1 (major histocompatibility complex, class II, DR beta 1)
